ADGRG1: pathway-derived functional interactions
Reactome functional interaction network. Organism: Homo sapiens.

ADGRG1 is acted on by [expression control] CTCF, ESR1.